Reaction: (2-trans,6-cis)-dodeca-2,6-dienoyl-CoA + H2O = 4 H(+) + (3S)-3-hydroxydodec-cis-6-enoyl-CoA
Mass and charge balanced.
Compounds:
- (2-trans,6-cis)-dodeca-2,6-dienoyl-CoA (MNXM1104257; chebi:28387), C33H54N7O17P3S, charge 0, SMILES CCCCC/C=C\CC/C=C/C(=O)SCCNC(=O)CCNC(=O)[C@H](O)C(C)(C)COP(=O)(O)OP(=O)(O)OC[C@H]1O[C@@H](N2C=NC3=C2N=CN=C3N)[C@H](O)[C@@H]1OP(=O)(O)O
- H2O (WATER; mnx:WATER), H2O, charge 0, SMILES [H]O[H]
- H(+) (MNXM1; mnx:PROTON), H, charge 1, SMILES [H+]
- (3S)-3-hydroxydodec-cis-6-enoyl-CoA (MNXM733852; biggM:CE2420), C33H52N7O18P3S, charge -4, SMILES CCCCC/C=C\CC[C@H](O)CC(=O)SCCNC(=O)CCNC(=O)C(O)C(C)(C)COP(=O)([O-])OP(=O)([O-])OC[C@H]1O[C@@H](N2C=NC3=C(N)N=CN=C32)[C@@H](O)[C@H]1OP(=O)([O-])[O-]

The same reaction in each source database:
- BiGG: (3S)-3-hydroxydodec-cis-6-enoyl-CoA = H2O H2O + Trans,Cis-Lauro-2,6-Dienoyl Coenzyme A
- VMH: Water + trans,cis-Lauro-2,6-dienoyl-CoA => (3S)-3-hydroxydodec-cis-6-enoyl-CoA

Names: Enoyl Coenzyme A Hydratase

Source identifiers: BiGG RE1520M, BiGG RE1520X, VMH RE1520M, VMH RE1520X
MetaNetX MNXR162458
